MNXR144882: cytochrome-c reductase (ubiquinone)

Reaction: 2 PMF (MNXM01) [side 1] + ubiquinol-8 (MNXM191) [side 1] + 2 Cytochrome c3 (MNXM731953) [side 1] = 2 PMF (MNXM01) [side 2] + ubiquinone-2 (MNXM723089) [side 1] + 2 Cytochrome c2 (MNXM731962) [side 1]
Not balanced or not checked. Transport between compartments.
Compounds:
- PMF (MNXM01; mnx:PMF), H, charge 1, SMILES [H+]
- ubiquinol-8 (MNXM191; chebi:61682), C49H76O4, charge 0, SMILES COC1=C(O)C(C)=C(C/C=C(\C)CC/C=C(\C)CC/C=C(\C)CC/C=C(\C)CC/C=C(\C)CC/C=C(\C)CC/C=C(\C)CCC=C(C)C)C(O)=C1OC
- Cytochrome c3 (MNXM731953; seedM:cpd00109), C42H42FeN8O8S2*4, charge -1, SMILES [*]NC(=O)[C@H](CSC(C)C1=C(C)C2=N/C1=C\C1=C(C)C(CCC(=O)[O-])=C3/C=C4\N=C(/C=C5/C(C)=C(C(C)SC[C@H](NC([*])=O)C(=O)N[*])/C(=C/2)N5[Fe+]N13)C(C)=C4CCC(=O)[O-])NC([*])=O
- ubiquinone-2 (MNXM723089; chebi:46372), C19H26O4, charge 0, SMILES COC1=C(OC)C(=O)C(C/C=C(\C)CCC=C(C)C)=C(C)C1=O
- Cytochrome c2 (MNXM731962; seedM:cpd00110), C42H42FeN8O8S2*4, charge -2, SMILES [*]NC(=O)[C@H](CSC(C)C1=C(C)C2=N/C1=C\C1=C(C)C(CCC(=O)[O-])=C3/C=C4\N=C(/C=C5/C(C)=C(C(C)SC[C@H](NC([*])=O)C(=O)N[*])/C(=C/2)N5[Fe]N13)C(C)=C4CCC(=O)[O-])NC([*])=O

The same reaction in each source database:
- ModelSEED rxn13820 (cytochrome-c reductase (ubiquinone); CYRUBQ8): 2 Cytochrome c3+ [outside] + Ubiquinol-8 [outside] = 2 H+ [inside] + 2 Cytochrome c2+ [outside] + Q [outside]
